Reaction: UDP (MNXM1102128) + Hyp(4-b1)Ara(2-b1)Ara(2-a1)Gal(5-b1)Ara (MNXM147485) = Hyp(4-b1)Ara(2-b1)Ara(2-a1)Gal (MNXM146574) + UDP-L-arabinose (MNXM738669)
Not balanced or not checked.

The same reaction in each source database:
- BiGG: UDP C9H11N2O12P2 + Hyp(4-b1)Ara(2-b1)Ara(2-a1)Gal(5-b1)Ara = Hyp(4-b1)Ara(2-b1)Ara(2-a1)Gal + UDP-L-arabinose

Names: UDP-arabinose:O-glycan 1,5-beta-L-arabinosyltransferase (4hproaraaragalara)

Source identifiers: BiGG B5ARAT
MetaNetX MNXR142670
